Pathway figure: Diet Regulation of Long-Chain PUFA Synthesis: Role of Macronutrients, Micronutrients, and Polyphenols on Δ-5/Δ-6 Desaturases and Elongases 2/5
Paper: Diet Regulation of Long-Chain PUFA Synthesis: Role of Macronutrients, Micronutrients, and Polyphenols on Δ-5/Δ-6 Desaturases and Elongases 2/5. Melissa Gonzalez-Soto, et al. Adv Nutr. 2021 May;12(3):980-994. PMC8166571, F1
Candidate Homo sapiens genes, from OCR of the figure and alias matching: FADS2, ELOVL2, GLA, ELOVL5, FADS1

Caption: The LC-PUFA synthesis pathway. LC, long chain.
